Organism: Mus musculus

Ligands in cell-cell communication lists:
1. S100a10 (Protein S100-A10): listed by CellTalkDB, LIANA mouse consensus; PMID 12660155
2. Heme: listed by MEBOCOST; metabolite transporter; PMID 27142151

Receptor: Trpv6
Protein name: Transient receptor potential cation channel subfamily V member 6